diethyl phthalate (part 1 of 2)
Rattus norvegicus, Comparative Toxicogenomics Database, MeSH C007379

Diethyl phthalate results in decreased expression of mRNA:
- Aadat, Abcg2, Abhd14b, Acaa2, Adgre1, Aldoc, Angptl4, Ankrd22, ANXA8L1, Ap1m2, Aqp5, Ar, Areg, Arg2, Aspn, Bcl2l15, C4ORF19, Ca8, Cblc, CCL15-CCL14, Cd14, Cd24, Cd59b, Cldn3, Cldn8, Cmtm8, Cpvl, Crabp2, Cth, Cxadr, Duoxa1, Enpp3, Epcam, Esrp1, F13a1, Fam110c, Retreg1, Fgg, Folr1, Foxa1, Frk, Fxyd3, Galnt3, Hepacam2, Hmgcs2, Ica1, Igsf5, Irx3, Kcnk1, Krt18, Krt19, Lbp, Lcn2, Mal2, Mboat1, Mpzl3, Muc1, Muc15, Nat8l, Orm1, P4ha1, Pdzk1ip1, Pla2g2a, Plekha6, Plekhb1, Plet1, Plin2, Plpp2, Pof1b, Prlr, Prom1, Prss8, Ptgds, Qsox1, Rab25, Rnf128, Rnf180, Scnn1b, Sdr16c5, SECTM1, Serpinb5, Sh3yl1, Slc12a2, Slc34a2, Slc44a3, Slc44a4, Slc5a3, Sowahb, Spint1, Spint2, St6galnac2, Tacstd2, Tfap2b, Tgfb3, Tlr2, Tmc4, Tmem184a, Cdc50b, Tmem47, Tmem50b, Tnfrsf21, Tom1l1, Tph1, Tspan1, Wfdc2, Xbp1 (PMID 32341500)
- Cyp17a1, Hsd17b3, Hsd3b1, Insl3, Lhcgr, Scarb1 (PMID 29325824)
- Cyp11a1, Ebp, Igf1, Myocd, Star (PMID 26472102)

Diethyl phthalate results in increased expression of mRNA:
- Cyp46a1, Hmgcr, Hmgcs1 (PMID 33983380)
- Fsd2, Hsd17b8, Inha (PMID 26472102)
- Cyp19a1, Star (PMID 24994688)
- Rps16 (PMID 32341500)

Diethyl phthalate results in increased expression of protein:
- Cyp19a1, Pgr (PMID 24994688)
- Cyp3a2, Cyp4a1 (PMID 16641546)
- Tnf (PMID 27511800)

Diethyl phthalate results in decreased activity of protein:
- Cyp1a2, Cyp2b1, Cyp2c11, Cyp3a62 (PMID 27432241)
- Gsr (PMID 21783644)

Diethyl phthalate binds to protein:
- Afp (PMID 23013281)
- Ar (PMID 14565775)

Diethyl phthalate results in decreased expression of protein:
- Cyp11a1, Insl3 (PMID 29325824)

Diethyl phthalate results in increased activity of protein:
- Got1, Gpt (PMID 16750591)

Interactions in context:
- [diethyl phthalate co-treated with Diethylhexyl Phthalate co-treated with Dibutyl Phthalate co-treated with diisononyl phthalate co-treated with diisobutyl phthalate co-treated with butylbenzyl phthalate] results in decreased expression of A4GALT mRNA (PMID 31199487)
- [diethyl phthalate co-treated with Diethylhexyl Phthalate co-treated with Dibutyl Phthalate co-treated with diisononyl phthalate co-treated with diisobutyl phthalate co-treated with butylbenzyl phthalate] results in decreased expression of ABCG2 mRNA (PMID 31199487)
- [diethyl phthalate co-treated with Diethylhexyl Phthalate co-treated with Dibutyl Phthalate co-treated with diisononyl phthalate co-treated with diisobutyl phthalate co-treated with butylbenzyl phthalate] results in decreased expression of AK5 mRNA (PMID 31199487)
- [diethyl phthalate co-treated with Diethylhexyl Phthalate co-treated with Dibutyl Phthalate co-treated with diisononyl phthalate co-treated with diisobutyl phthalate co-treated with butylbenzyl phthalate] results in decreased expression of ALDOC mRNA (PMID 31199487, 37690569)
- [diethyl phthalate co-treated with Diethylhexyl Phthalate co-treated with Dibutyl Phthalate co-treated with diisononyl phthalate co-treated with diisobutyl phthalate co-treated with butylbenzyl phthalate] results in increased expression of ALDOC protein (PMID 37690569)
- [bisphenol S co-treated with diethyl phthalate] results in increased expression of AR mRNA (PMID 35900689)
- morin inhibits the reaction [[bisphenol S co-treated with diethyl phthalate] results in increased expression of AR mRNA] (PMID 35900689)
- [diethyl phthalate co-treated with Diethylhexyl Phthalate co-treated with Dibutyl Phthalate co-treated with diisononyl phthalate co-treated with diisobutyl phthalate co-treated with butylbenzyl phthalate] results in decreased expression of ARNT2 mRNA (PMID 31199487)
- [diethyl phthalate co-treated with Diethylhexyl Phthalate co-treated with Dibutyl Phthalate co-treated with diisononyl phthalate co-treated with diisobutyl phthalate co-treated with butylbenzyl phthalate] results in decreased expression of ASTN1 mRNA (PMID 31199487)
- [diethyl phthalate co-treated with Diethylhexyl Phthalate co-treated with Dibutyl Phthalate co-treated with diisononyl phthalate co-treated with diisobutyl phthalate co-treated with butylbenzyl phthalate] results in decreased expression of ASTN2 mRNA (PMID 31199487)
- [diethyl phthalate co-treated with Diethylhexyl Phthalate co-treated with Dibutyl Phthalate co-treated with diisononyl phthalate co-treated with diisobutyl phthalate co-treated with butylbenzyl phthalate] results in decreased expression of ATP1A3 mRNA (PMID 31199487)
- [bisphenol S co-treated with diethyl phthalate] results in increased expression of BAX mRNA (PMID 35900689)
- morin inhibits the reaction [[bisphenol S co-treated with diethyl phthalate] results in increased expression of BAX mRNA] (PMID 35900689)
- [diethyl phthalate co-treated with Diethylhexyl Phthalate co-treated with Dibutyl Phthalate co-treated with diisononyl phthalate co-treated with diisobutyl phthalate co-treated with butylbenzyl phthalate] results in decreased expression of BCAT1 mRNA (PMID 31199487)
- [diethyl phthalate co-treated with Diethylhexyl Phthalate co-treated with Dibutyl Phthalate co-treated with diisononyl phthalate co-treated with diisobutyl phthalate co-treated with butylbenzyl phthalate] results in increased expression of BCL2 mRNA (PMID 35762964)
- [diethyl phthalate co-treated with Diethylhexyl Phthalate co-treated with Dibutyl Phthalate co-treated with diisononyl phthalate co-treated with diisobutyl phthalate co-treated with butylbenzyl phthalate] results in decreased expression of BEND6 mRNA (PMID 31199487)
- [diethyl phthalate co-treated with Diethylhexyl Phthalate co-treated with Dibutyl Phthalate co-treated with diisononyl phthalate co-treated with diisobutyl phthalate co-treated with butylbenzyl phthalate] results in decreased expression of BPGM mRNA (PMID 31199487)
- [diethyl phthalate co-treated with Diethylhexyl Phthalate co-treated with Dibutyl Phthalate co-treated with diisononyl phthalate co-treated with diisobutyl phthalate co-treated with butylbenzyl phthalate] results in decreased expression of CACNG7 mRNA (PMID 31199487)
- [diethyl phthalate co-treated with Diethylhexyl Phthalate co-treated with Dibutyl Phthalate co-treated with diisononyl phthalate co-treated with diisobutyl phthalate co-treated with butylbenzyl phthalate] results in decreased expression of CADM3 mRNA (PMID 31199487)
- [diethyl phthalate co-treated with Diethylhexyl Phthalate co-treated with Dibutyl Phthalate co-treated with diisononyl phthalate co-treated with diisobutyl phthalate co-treated with butylbenzyl phthalate] results in decreased expression of CADPS mRNA (PMID 31199487)
- [diethyl phthalate co-treated with Diethylhexyl Phthalate co-treated with Dibutyl Phthalate co-treated with diisononyl phthalate co-treated with diisobutyl phthalate co-treated with butylbenzyl phthalate] results in decreased expression of CAMK4 mRNA (PMID 31199487)
- [bisphenol S co-treated with diethyl phthalate] results in decreased activity of CAT protein (PMID 35900689)
- morin inhibits the reaction [[bisphenol S co-treated with diethyl phthalate] results in decreased activity of CAT protein] (PMID 35900689)
- [Dietary Fats co-treated with diethyl phthalate co-treated with Diethylhexyl Phthalate co-treated with Dibutyl Phthalate co-treated with diisononyl phthalate co-treated with diisobutyl phthalate co-treated with butylbenzyl phthalate] results in decreased expression of CD36 mRNA (PMID 30599393)
- [diethyl phthalate co-treated with Diethylhexyl Phthalate co-treated with Dibutyl Phthalate co-treated with diisononyl phthalate co-treated with diisobutyl phthalate co-treated with butylbenzyl phthalate] affects the expression of CDK4 mRNA (PMID 35762964)
- [diethyl phthalate co-treated with Diethylhexyl Phthalate co-treated with Dibutyl Phthalate co-treated with diisononyl phthalate co-treated with diisobutyl phthalate co-treated with butylbenzyl phthalate] results in decreased expression of CDKN1A mRNA (PMID 35762964)
- [diethyl phthalate co-treated with Diethylhexyl Phthalate co-treated with Dibutyl Phthalate co-treated with diisononyl phthalate co-treated with diisobutyl phthalate co-treated with butylbenzyl phthalate] results in decreased expression of CELSR3 mRNA (PMID 31199487)
- [diethyl phthalate co-treated with Diethylhexyl Phthalate co-treated with Dibutyl Phthalate co-treated with diisononyl phthalate co-treated with diisobutyl phthalate co-treated with butylbenzyl phthalate] results in decreased expression of CHGA mRNA (PMID 31199487)
- [diethyl phthalate co-treated with Diethylhexyl Phthalate co-treated with Dibutyl Phthalate co-treated with diisononyl phthalate co-treated with diisobutyl phthalate co-treated with butylbenzyl phthalate] results in decreased expression of CHGB mRNA (PMID 31199487)
- [diethyl phthalate co-treated with Diethylhexyl Phthalate co-treated with Dibutyl Phthalate co-treated with diisononyl phthalate co-treated with diisobutyl phthalate co-treated with butylbenzyl phthalate] results in decreased expression of CITED1 mRNA (PMID 31199487)
- [diethyl phthalate co-treated with Diethylhexyl Phthalate co-treated with Dibutyl Phthalate co-treated with diisononyl phthalate co-treated with diisobutyl phthalate co-treated with butylbenzyl phthalate] results in decreased expression of CLSTN3 mRNA (PMID 31199487)
- [diethyl phthalate co-treated with Diethylhexyl Phthalate co-treated with Dibutyl Phthalate co-treated with diisononyl phthalate co-treated with diisobutyl phthalate co-treated with butylbenzyl phthalate] results in decreased expression of CNTNAP1 mRNA (PMID 31199487)
- [diethyl phthalate co-treated with Diethylhexyl Phthalate co-treated with Dibutyl Phthalate co-treated with diisononyl phthalate co-treated with diisobutyl phthalate co-treated with butylbenzyl phthalate] results in decreased expression of CRMP1 mRNA (PMID 31199487)
- [diethyl phthalate co-treated with diisobutyl phthalate] results in decreased expression of CYP11A1 mRNA (PMID 33983380)
- [diethyl phthalate co-treated with diisobutyl phthalate] results in decreased expression of CYP11B1 mRNA (PMID 33983380)
- [diethyl phthalate co-treated with diisobutyl phthalate] results in decreased expression of CYP11B2 mRNA (PMID 33983380)
- [diethyl phthalate co-treated with diisobutyl phthalate] results in decreased expression of CYP17A1 mRNA (PMID 33983380)
- diethyl phthalate inhibits the reaction [NR5A1 binds to CYP17A1 promoter] (PMID 17884934)
- [diethyl phthalate co-treated with Diethylhexyl Phthalate co-treated with Dibutyl Phthalate co-treated with diisononyl phthalate co-treated with diisobutyl phthalate co-treated with butylbenzyl phthalate] results in decreased expression of DCLK3 mRNA (PMID 31199487)
- [diethyl phthalate co-treated with Diethylhexyl Phthalate co-treated with Dibutyl Phthalate co-treated with diisononyl phthalate co-treated with diisobutyl phthalate co-treated with butylbenzyl phthalate] results in decreased expression of DDC mRNA (PMID 31199487)
- [diethyl phthalate co-treated with diisobutyl phthalate] results in decreased expression of DHCR7 mRNA (PMID 33983380)
- [diethyl phthalate co-treated with Diethylhexyl Phthalate co-treated with Dibutyl Phthalate co-treated with diisononyl phthalate co-treated with diisobutyl phthalate co-treated with butylbenzyl phthalate] results in decreased expression of DOCK3 mRNA (PMID 31199487)
- [diethyl phthalate co-treated with Diethylhexyl Phthalate co-treated with Dibutyl Phthalate co-treated with diisononyl phthalate co-treated with diisobutyl phthalate co-treated with butylbenzyl phthalate] results in decreased expression of DPF1 mRNA (PMID 31199487)
- [diethyl phthalate co-treated with Diethylhexyl Phthalate co-treated with Dibutyl Phthalate co-treated with diisononyl phthalate co-treated with diisobutyl phthalate co-treated with butylbenzyl phthalate] results in decreased expression of DYNC1I1 mRNA (PMID 31199487)
- [diethyl phthalate co-treated with Diethylhexyl Phthalate co-treated with Dibutyl Phthalate co-treated with diisononyl phthalate co-treated with diisobutyl phthalate co-treated with butylbenzyl phthalate] results in decreased expression of ECE2 mRNA (PMID 31199487)
- [diethyl phthalate co-treated with Diethylhexyl Phthalate co-treated with Dibutyl Phthalate co-treated with diisononyl phthalate co-treated with diisobutyl phthalate co-treated with butylbenzyl phthalate] results in decreased expression of EDN1 mRNA (PMID 31199487)
- [diethyl phthalate co-treated with Diethylhexyl Phthalate co-treated with Dibutyl Phthalate co-treated with diisononyl phthalate co-treated with diisobutyl phthalate co-treated with butylbenzyl phthalate] results in decreased expression of ELMOD1 mRNA (PMID 31199487)
- [diethyl phthalate co-treated with Diethylhexyl Phthalate co-treated with Dibutyl Phthalate co-treated with diisononyl phthalate co-treated with diisobutyl phthalate co-treated with butylbenzyl phthalate] results in decreased expression of EMX2 mRNA (PMID 31199487)
- [diethyl phthalate co-treated with Diethylhexyl Phthalate co-treated with Dibutyl Phthalate co-treated with diisononyl phthalate co-treated with diisobutyl phthalate co-treated with butylbenzyl phthalate] results in decreased expression of EPDR1 mRNA (PMID 31199487)
- [diethyl phthalate co-treated with Diethylhexyl Phthalate co-treated with Dibutyl Phthalate co-treated with diisononyl phthalate co-treated with diisobutyl phthalate co-treated with butylbenzyl phthalate] results in decreased expression of ESPN mRNA (PMID 31199487)
- [diethyl phthalate co-treated with Diethylhexyl Phthalate co-treated with Dibutyl Phthalate co-treated with diisononyl phthalate co-treated with diisobutyl phthalate co-treated with butylbenzyl phthalate] results in decreased expression of FABP5 mRNA (PMID 31199487)
- [diethyl phthalate co-treated with Diethylhexyl Phthalate co-treated with Dibutyl Phthalate co-treated with diisononyl phthalate co-treated with diisobutyl phthalate co-treated with butylbenzyl phthalate] results in decreased expression of FAM163A mRNA (PMID 31199487)
- [diethyl phthalate co-treated with Diethylhexyl Phthalate co-treated with Dibutyl Phthalate co-treated with diisononyl phthalate co-treated with butylbenzyl phthalate] results in decreased expression of FASN mRNA (PMID 31240115)
- [diethyl phthalate co-treated with Diethylhexyl Phthalate co-treated with Dibutyl Phthalate co-treated with diisononyl phthalate co-treated with diisobutyl phthalate co-treated with butylbenzyl phthalate] results in decreased expression of FEZ1 mRNA (PMID 31199487)
- [diethyl phthalate co-treated with Diethylhexyl Phthalate co-treated with Dibutyl Phthalate co-treated with diisononyl phthalate co-treated with diisobutyl phthalate co-treated with butylbenzyl phthalate] results in decreased expression of FKBP1B mRNA (PMID 31199487)
- [diethyl phthalate co-treated with Diethylhexyl Phthalate co-treated with Dibutyl Phthalate co-treated with diisononyl phthalate co-treated with diisobutyl phthalate co-treated with butylbenzyl phthalate] results in decreased expression of FXYD7 mRNA (PMID 31199487)
- Dietary Fats inhibits the reaction [[diethyl phthalate co-treated with Diethylhexyl Phthalate co-treated with Dibutyl Phthalate co-treated with diisononyl phthalate co-treated with diisobutyl phthalate co-treated with butylbenzyl phthalate] results in increased expression of FZD1 mRNA] (PMID 30599393)
- [diethyl phthalate co-treated with Diethylhexyl Phthalate co-treated with Dibutyl Phthalate co-treated with diisononyl phthalate co-treated with diisobutyl phthalate co-treated with butylbenzyl phthalate] results in increased expression of FZD1 mRNA (PMID 30599393)
- [diethyl phthalate co-treated with Diethylhexyl Phthalate co-treated with Dibutyl Phthalate co-treated with diisononyl phthalate co-treated with diisobutyl phthalate co-treated with butylbenzyl phthalate] results in decreased expression of GFRA3 mRNA (PMID 31199487)
- [diethyl phthalate co-treated with Diethylhexyl Phthalate co-treated with Dibutyl Phthalate co-treated with diisononyl phthalate co-treated with diisobutyl phthalate co-treated with butylbenzyl phthalate] results in decreased expression of GFRA4 mRNA (PMID 31199487)
- [diethyl phthalate co-treated with Diethylhexyl Phthalate co-treated with Dibutyl Phthalate co-treated with diisononyl phthalate co-treated with diisobutyl phthalate co-treated with butylbenzyl phthalate] results in decreased expression of GGTA1 mRNA (PMID 31199487)
- [diethyl phthalate co-treated with Diethylhexyl Phthalate co-treated with Dibutyl Phthalate co-treated with diisononyl phthalate co-treated with diisobutyl phthalate co-treated with butylbenzyl phthalate] results in decreased expression of GNG2 mRNA (PMID 31199487)
- [diethyl phthalate co-treated with Diethylhexyl Phthalate co-treated with Dibutyl Phthalate co-treated with diisononyl phthalate co-treated with butylbenzyl phthalate] results in decreased expression of GPAM mRNA (PMID 31240115)
- [bisphenol S co-treated with diethyl phthalate] results in decreased activity of GPX1 protein (PMID 35900689)
- morin inhibits the reaction [[bisphenol S co-treated with diethyl phthalate] results in decreased activity of GPX1 protein] (PMID 35900689)
- [clophen A60 co-treated with diethyl phthalate] results in decreased activity of GSR protein (PMID 21783644)
- [diethyl phthalate co-treated with Diethylhexyl Phthalate co-treated with Dibutyl Phthalate co-treated with diisononyl phthalate co-treated with diisobutyl phthalate co-treated with butylbenzyl phthalate] results in decreased expression of GSTA3 mRNA (PMID 31199487)
- [diethyl phthalate co-treated with Diethylhexyl Phthalate co-treated with Dibutyl Phthalate co-treated with diisononyl phthalate co-treated with diisobutyl phthalate co-treated with butylbenzyl phthalate] results in decreased expression of HOXB8 mRNA (PMID 31199487)
- [diethyl phthalate co-treated with Diethylhexyl Phthalate co-treated with Dibutyl Phthalate co-treated with diisononyl phthalate co-treated with diisobutyl phthalate co-treated with butylbenzyl phthalate] results in decreased expression of HOXD3 mRNA (PMID 31199487)
- [diethyl phthalate co-treated with Diethylhexyl Phthalate co-treated with Dibutyl Phthalate co-treated with diisononyl phthalate co-treated with diisobutyl phthalate co-treated with butylbenzyl phthalate] results in increased expression of HSD3B1 mRNA (PMID 35762964)
- [diethyl phthalate co-treated with diisobutyl phthalate] results in decreased expression of HSD3B3 mRNA (PMID 33983380)
- [diethyl phthalate co-treated with Diethylhexyl Phthalate co-treated with Dibutyl Phthalate co-treated with diisononyl phthalate co-treated with diisobutyl phthalate co-treated with butylbenzyl phthalate] results in decreased expression of HSPA12A mRNA (PMID 31199487)
- [diethyl phthalate co-treated with Diethylhexyl Phthalate co-treated with Dibutyl Phthalate co-treated with diisononyl phthalate co-treated with diisobutyl phthalate co-treated with butylbenzyl phthalate] results in decreased expression of IDO2 mRNA (PMID 31199487)
- [bisphenol S co-treated with diethyl phthalate] results in decreased expression of IL10 mRNA (PMID 35900689)
- morin inhibits the reaction [[bisphenol S co-treated with diethyl phthalate] results in decreased expression of IL10 mRNA] (PMID 35900689)
- [bisphenol S co-treated with diethyl phthalate] results in increased expression of IL1B mRNA (PMID 35900689)
- morin inhibits the reaction [[bisphenol S co-treated with diethyl phthalate] results in increased expression of IL1B mRNA] (PMID 35900689)
- [diethyl phthalate co-treated with Diethylhexyl Phthalate co-treated with Dibutyl Phthalate co-treated with diisononyl phthalate co-treated with butylbenzyl phthalate] results in increased expression of INSIG1 mRNA (PMID 31240115)
- [diethyl phthalate co-treated with diisobutyl phthalate] results in decreased expression of INSL3 mRNA (PMID 33983380)
- [diethyl phthalate co-treated with Diethylhexyl Phthalate co-treated with Dibutyl Phthalate co-treated with diisononyl phthalate co-treated with diisobutyl phthalate co-treated with butylbenzyl phthalate] affects the expression of KIF5A protein (PMID 37690569)
- [diethyl phthalate co-treated with Diethylhexyl Phthalate co-treated with Dibutyl Phthalate co-treated with diisononyl phthalate co-treated with diisobutyl phthalate co-treated with butylbenzyl phthalate] results in decreased expression of KIF5A mRNA (PMID 37690569)
- [diethyl phthalate co-treated with Diethylhexyl Phthalate co-treated with Dibutyl Phthalate co-treated with diisononyl phthalate co-treated with diisobutyl phthalate co-treated with butylbenzyl phthalate] results in decreased expression of KIF5C mRNA (PMID 31199487)
- [diethyl phthalate co-treated with Diethylhexyl Phthalate co-treated with Dibutyl Phthalate co-treated with diisononyl phthalate co-treated with diisobutyl phthalate co-treated with butylbenzyl phthalate] results in decreased expression of L1CAM mRNA (PMID 31199487, 37690569)
- [diethyl phthalate co-treated with Diethylhexyl Phthalate co-treated with Dibutyl Phthalate co-treated with diisononyl phthalate co-treated with diisobutyl phthalate co-treated with butylbenzyl phthalate] results in increased expression of L1CAM protein (PMID 37690569)
- [diethyl phthalate co-treated with Diethylhexyl Phthalate co-treated with Dibutyl Phthalate co-treated with diisononyl phthalate co-treated with diisobutyl phthalate co-treated with butylbenzyl phthalate] results in decreased expression of LCN2 mRNA (PMID 31199487)
- [diethyl phthalate co-treated with diisobutyl phthalate] results in decreased expression of LHCGR mRNA (PMID 33983380)
- [diethyl phthalate co-treated with Diethylhexyl Phthalate co-treated with Dibutyl Phthalate co-treated with diisononyl phthalate co-treated with diisobutyl phthalate co-treated with butylbenzyl phthalate] results in decreased expression of LONRF2 mRNA (PMID 31199487)
- [diethyl phthalate co-treated with Diethylhexyl Phthalate co-treated with Dibutyl Phthalate co-treated with diisononyl phthalate co-treated with diisobutyl phthalate co-treated with butylbenzyl phthalate] results in decreased expression of LRRC4B mRNA (PMID 31199487)
- [diethyl phthalate co-treated with Diethylhexyl Phthalate co-treated with Dibutyl Phthalate co-treated with diisononyl phthalate co-treated with diisobutyl phthalate co-treated with butylbenzyl phthalate] results in decreased expression of LYNX1 mRNA (PMID 31199487)
- [diethyl phthalate co-treated with Diethylhexyl Phthalate co-treated with Dibutyl Phthalate co-treated with diisononyl phthalate co-treated with diisobutyl phthalate co-treated with butylbenzyl phthalate] results in decreased expression of MAP6 mRNA (PMID 31199487)
- [diethyl phthalate co-treated with Diethylhexyl Phthalate co-treated with Dibutyl Phthalate co-treated with diisononyl phthalate co-treated with diisobutyl phthalate co-treated with butylbenzyl phthalate] results in decreased expression of MAPT mRNA (PMID 31199487)
- [diethyl phthalate co-treated with Diethylhexyl Phthalate co-treated with Dibutyl Phthalate co-treated with diisononyl phthalate co-treated with diisobutyl phthalate co-treated with butylbenzyl phthalate] results in increased expression of MIR141 (PMID 31199487)
- [diethyl phthalate co-treated with Diethylhexyl Phthalate co-treated with Dibutyl Phthalate co-treated with diisononyl phthalate co-treated with diisobutyl phthalate co-treated with butylbenzyl phthalate] results in increased expression of MIR184 (PMID 31199487)
- [diethyl phthalate co-treated with Diethylhexyl Phthalate co-treated with Dibutyl Phthalate co-treated with diisononyl phthalate co-treated with diisobutyl phthalate co-treated with butylbenzyl phthalate] results in increased expression of MIR184 mRNA (PMID 35762964)
- [diethyl phthalate co-treated with Diethylhexyl Phthalate co-treated with Dibutyl Phthalate co-treated with diisononyl phthalate co-treated with diisobutyl phthalate co-treated with butylbenzyl phthalate] results in decreased expression of MLLT11 mRNA (PMID 31199487)
- [diethyl phthalate co-treated with Diethylhexyl Phthalate co-treated with Dibutyl Phthalate co-treated with diisononyl phthalate co-treated with diisobutyl phthalate co-treated with butylbenzyl phthalate] results in decreased expression of NCS1 mRNA (PMID 31199487)
- [diethyl phthalate co-treated with Diethylhexyl Phthalate co-treated with Dibutyl Phthalate co-treated with diisononyl phthalate co-treated with diisobutyl phthalate co-treated with butylbenzyl phthalate] results in decreased expression of NDRG4 mRNA (PMID 31199487)
- [diethyl phthalate co-treated with Diethylhexyl Phthalate co-treated with Dibutyl Phthalate co-treated with diisononyl phthalate co-treated with diisobutyl phthalate co-treated with butylbenzyl phthalate] results in decreased expression of NEFH mRNA (PMID 31199487)
- [diethyl phthalate co-treated with Diethylhexyl Phthalate co-treated with Dibutyl Phthalate co-treated with diisononyl phthalate co-treated with diisobutyl phthalate co-treated with butylbenzyl phthalate] results in decreased expression of NEFL mRNA (PMID 31199487)
- [diethyl phthalate co-treated with Diethylhexyl Phthalate co-treated with Dibutyl Phthalate co-treated with diisononyl phthalate co-treated with diisobutyl phthalate co-treated with butylbenzyl phthalate] results in decreased expression of NELL1 mRNA (PMID 31199487)
